A KEGG ortholog group

Reactions catalysed:
Salutaridinol + NADP+ <=> Salutaridine + NADPH + H+ (R04697)

Pathways:
Isoquinoline alkaloid biosynthesis (map00950)
Metabolic pathways (map01100)
Biosynthesis of secondary metabolites (map01110)

Modules:
Morphine biosynthesis, (S)-reticuline => morphine (M00944)

Functional classification:
Enzymes > 1. Oxidoreductases > 1.1  Acting on the CH-OH group of donors > 1.1.1  With NAD+ or NADP+ as acceptor > 1.1.1.248  this ortholog

The ortholog described above: salutaridine reductase (NADPH)
KEGG ortholog K13392
Symbol: SALR
EC: 1.1.1.248

Cross-references:
GO: 0047037

References:
Ziegler J et al. Comparative transcript and alkaloid profiling in Papaver species identifies a short chain dehydrogenase/reductase involved in morphine biosynthesis. Plant J 48:177-92 (2006) doi:10.1111/j.1365-313X.2006.02860.x
Geissler R et al. Molecular modeling and site-directed mutagenesis reveal the benzylisoquinoline binding site of the short-chain dehydrogenase/reductase salutaridine reductase. Plant Physiol 143:1493-503 (2007) doi:10.1104/pp.106.095166
